Curated chemical-gene interactions, Comparative Toxicogenomics Database
Organism: Rattus norvegicus

The compound results in decreased activity of protein:
- HSD3B4 (PMID 36470526)

Effects on cell and tissue processes:
- the compound results in decreased aldehyde dehydrogenase [NAD(P)+] activity, in Substantia Nigra, Neurons (PMID 24491970)

Compound: triflumizol (MeSH C053549)
